An enzyme

Reaction
- Release of N-terminal Arg and Lys from oligopeptides when P1' is not Pro. Also acts on arylamides of Arg and Lys

The enzyme described above: aminopeptidase B
EC 3.4.11.6
Class: Hydrolases > Acting on peptide bonds (peptidases) > Aminopeptidases
Also called: arylamidase II; arginine aminopeptidase; arginyl aminopeptidase; Cl--activated arginine aminopeptidase; cytosol aminopeptidase IV; L-arginine aminopeptidase

Comment
- Cytosolic or membrane-associated enzyme from mammalian tissues, activated by chloride ions and low concentrations of thiol compounds. This is one of the activities of the bifunctional enzyme EC 3.3.2.6 (membrane alanyl aminopeptidase family) [4,5].

Orthologs
- aminopeptidase YwaD (ywaD, K19701)
- aminopeptidase B (RNPEP, K01260): human RNPEP

History
- EC 3.4.11.6 created 1972, modified 1997

References
- Gainer H et al. An aminopeptidase activity in bovine pituitary secretory vesicles that cleaves the N-terminal arginine from beta-lipotropin60-65. FEBS Lett 175:135-9 (1984) PMID:6434344
- Belhacene N et al. Characterization and purification of T lymphocyte aminopeptidase B: a putative marker of T cell activation. Eur J Immunol 23:1948-55 (1993) PMID:8344358
- Cadel S et al. Aminopeptidase-B in the rat testes: isolation, functional properties and cellular localization in the seminiferous tubules. Mol Cell Endocrinol 110:149-60 (1995) PMID:7672445
- Fukasawa KM et al. Molecular cloning and expression of rat liver aminopeptidase B. J Biol Chem 271:30731-5 (1996) PMID:8940051
- Cadel S et al. Aminopeptidase B from the rat testis is a bifunctional enzyme structurally related to leukotriene-A4 hydrolase. Proc Natl Acad Sci U S A 94:2963-8 (1997) PMID:9096329
- Orning L et al. The bifunctional enzyme leukotriene-A4 hydrolase is an arginine aminopeptidase of high efficiency and specificity. J Biol Chem 269:11269-73 (1994) PMID:8157657
